Level of organisation: Tissue
Organ: somatic muscle
Component: process muscle contraction (GO:0006936), action increased
Upstream events: Decrease, Ecdysis motor program activity
Downstream events: Increase, Incomplete ecdysis

Name: Decrease, Abdominal muscle contraction
Key event 993, AOP-Wiki

Part of:
- Ecdysone receptor agonism leading to mortality via suppression of Ftz-f1 (AOP 4, as key event)
- Ecdysone receptor hyperactivation leading to mortality via mis-timed activation of nuclear receptor cascade (AOP 342, as key event)
- Ecdysone receptor antagonism leading to mortality via mis-timed ecdysone receptor-responsive nuclear receptor cascade (AOP 343, as key event)